Pathway figure: The Hedgehog signaling pathway
Paper: Molecular Pathways: The Hedgehog Signaling Pathway in Cancer. Ross McMillan, et al. Clin Cancer Res. ;18(18):4883-4888. PMC3445776, F1
Candidate Homo sapiens genes, from OCR of the figure and alias matching: PTCH1, SMO, SUFU

Caption: The Hedgehog signaling pathway. Positive and negative regulatory components are depicted in green and red, respectively. A. In the absence of HH ligand, PTCH1 inhibits SMO allowing the GLI processing complex containing SUFU to generate GLIr transcriptional repressors. B. HH ligand binding to PTCH depresses SMO and generates GLIa nuclear factors that induce the expression of Hh target genes. Clinical and preclinical inhibitors of pathway signaling are listed at their sites of pathway activity.
